Protein Folding and Quality Control in the Endoplasmic Reticulum: Recent Lessons from Yeast and Mammalian Cell Systems
Protein Folding and Quality Control in the Endoplasmic Reticulum: Recent Lessons from Yeast and Mammalian Cell Systems. Jeffrey L. Brodsky, et al. Curr Opin Cell Biol. ;23(4):464-475. PMC3154734, F2

The accumulation of misfolded proteins in the ER and/or liberation of BiP from IRE1, PERK, and ATF6, activate a series of down-stream events. IRE1 induces the splicing of the XBP-1 message, which is then translated into an active transcription factor. There are actually two isoforms of IRE1 (α and β) but for simplicity only a single, generic protein is depicted. PERK phosphorylates eIF2α, which inhibits general protein synthesis but the ATF4 transcription factor can still be translated because of the presence of a short, upstream ORF that is skipped when eIF2α is phosphorylated. In contrast, ATF6, when activated, is released from the ER and migrates to the Golgi where it is clipped, thus releasing an active transcription factor, ATF6-p50. The immediate effects of UPR induction help the ER cope with an increase in the concentration of misfolded proteins. However, prolonged UPR induction triggers apoptosis through the ATF4-dependent transcription of the CHOP/Gadd153 transcription factor. CHOP both increases the expression of pro-apoptotic genes and inhibits the expression of Bcl2, an antiapoptotic protein.
